Organism: Homo sapiens
Source: DisGeNet, disease

Members (8):
- CEL, CFTR, CPA1, CTRC, PRSS1, PRSS2, PTHLH, SPINK1

Category: Pancreatitis, Chronic